EC 2.7.11.17: Ca2+/calmodulin-dependent protein kinase (BRENDA) (part 7 of 17)

Metals and ions (continued):
- Ca2+ (kinase activity is dependent on); Rattus norvegicus [Yamagata 2004]
- Ca2+ (not); Rattus norvegicus [Schanen 1992]
- Ca2+ (required); Mus musculus, Rattus norvegicus, Homo sapiens [Witczak 2007, Slonimsky 2006, Fischer 2013, Magupalli 2013, Bele 2016]
- Ca2+ (required for binding of cofactor calmodulin, differential calcium binding affinities of the EF-hand domains of the enzyme. Ca2+ binding via the EF-hand domains promotes Thr271 phosphorylation and enzyme deactivation, a deactivating conformation of CCaMK is stabilized by Thr271 phosphorylation. The binding of Ca2+ negatively regulates CCaMK by enhancing Thr271 phosphorylation); Medicago truncatula [Miller 2013]
- Ca2+ (required, activates); Mus musculus [Kool 2016]
- Ca2+ (requirement); Rattus norvegicus, Aplysia californica, Bos taurus, Gallus gallus [Schulman 1985, Baudier 1987, Scott-Woo 1988, Ngai 1984, Ngai 1985, Ikebe 1990]
- Ca2+ (substrate activation, but not autophosphorylation dependent on Ca2+); Rattus norvegicus [Houston 2008]
- Ca2+ (the enzyme can be activated by Ca2+ transients from both extracellular and intracellular sources); Rattus norvegicus [Perrino 2011]
- Ca2+ (the enzyme responds directly to Ca2+-calmodulin with increased activity); Homo sapiens [Haribabu 1995]
- Ca2+ (the unphosphorylated CaMK1 is dependent on Ca2+ and calmodulin, while the autophosphorylated enzyme is not); Drosophila melanogaster, Nicotiana tabacum [Mehren 2004, Ma 2004]
- Ca2+ Ca2+/calmodulin-dependent; Mus musculus, Rattus norvegicus, Malus domestica [Sikela 1987, Sunyer 1990, Watillon 1993, Watillon 1995]
- Ca2+ dependent on, high affinity to; Electrophorus electricus [Valverde 2005]
- Ca2+ required; Mus musculus [Ang 2007]
- KCl (KCl-induced cell depolarization stimulates Dp71d phosphorylation); Rattus norvegicus [Calderilla-Barbosa 2006]
- Mg2+; Physarum polycephalum, Drosophila melanogaster, Rattus norvegicus, Homo sapiens, Xenopus laevis, Mus musculus, Arabidopsis thaliana, Electrophorus electricus, Sus scrofa, Funaria hygrometrica [Nakamura 2005, Yamauchi 2005, Toscano 2005, Rodriguez-Mora 2005a, Saneyoshi 2003, Pan 2005, Rodriguez-Mora 2005b, Ishikawa 2003, Song 2004, Oh 2004, Christodoulou 2004, Anderson 2004, Chow 2005, Valverde 2005, Robison 2005, Tsui 2005, D'Souza 2003, Nishimura 2003, Yamamoto 2005, Schmitt 2005, Hudmon 2005, Li 2005, Zhen 2004, von Hertzen 2005, Fang 2005]
- Mg2+; further papers [Xu 2004, Perry 2007, Li 2006, Takeda 2007, Tsui 2006, Ang 2007, Wagner 2006, Calderilla-Barbosa 2006, Uboha 2007, Ishiguro 2006, Ishiguro 2007, Slonimsky 2006]
- Mg2+ (activation); Rattus norvegicus, Gallus gallus [Boulton 1991, Ngai 1984, Ikebe 1990]
- Mg2+ (dependent on); Candida albicans [Dhillon 2003]
- Mg2+ (required); Homo sapiens, Mus musculus, Medicago truncatula [Naz 2016a, Medvedev 2014, Fischer 2013, Magupalli 2013, Bele 2016, Miller 2013, Kool 2016]
- Mn2+ (activation); Rattus norvegicus [Boulton 1991]
- Mn2+ (partially stimulates); Candida albicans [Dhillon 2003]
- Pb2+ (CaMKII activity and expression are altered in the hippocampus of Pb2+-exposed rats, reaction velocity is reduced by 41% and substrate affinity is increased by 22%, the rats exhibit deficits in hippocampal log-term potentiation and spatial learning, the content of CaMKIIbeta, but not of CaMKIIalpha, in the cytosolic fraction is reduced); Rattus norvegicus [Toscano 2005]

Activators (+):
- 6-chloro-7,8-dihydroxy-3-methyl-1-(3-methyl-phenyl)-2,3,4,5-tetrahydro-1H-3-benzazepine, i.e. SKF83959, induces transactivation of CaMK II via the brain phosphatidylinositol-linked dopamine receptor, which is inhibited by SCH23390 or U-73122; Rattus norvegicus [Zhen 2004]
- Ca2+-independent activation of Ca2+/calmodulin-dependent protein kinase II bound to the C-terminal domain of CaV2.1 calcium channels; Homo sapiens [Magupalli 2013]
- Ca2+/calmodulin-bound CaMKIV is further activated by phosphorylation through Ca2+/calmodulin-dependent protein kinase kinase CaMKKbeta, which renders CaMKIV independent on Ca2+ and calmodulin, autonomous activity; Homo sapiens [Chow 2005]
- CaM-K Ialpha is activated in vitro by phosphorylation through kinase CaM-KK at Thr177 independently of Ca2+ and calmodulin; Rattus norvegicus [Song 2004]
- CaM-K1delta is activated about 30fold by phosphorylation through the Ca2+/calmodulin-dependent protein kinase kinase CaM-KKalpha; Homo sapiens [Ishikawa 2003]
- CaMKI activation by phosphorylation through CaMKK, the CaMK kinase; Rattus norvegicus [Uboha 2007]
- CaMKI and CaMKIV are phosphorylated and activated by Ca2+/calmodulin-dependent protein kinase kinases, i.e. CaMKKs; Mus musculus [Kamata 2007a]
- CaMKI is phosphorylated at Thr177 and Thr180 by the Ca2+/calmodulin-dependent protein kinase kinase, CaMKKalpha, activating CaMKI, CaMKKK also activates CaMKIV; Mus musculus [Witczak 2007]
- CaMKII binds and enhances the activity of voltage-gated calcium 2.1 channels, but the modulation is not caused by phosphorylation; Homo sapiens [Jiang 2008]
- CaMKII is activated by autophosphorylation at Thr286alpha and Thr287beta in the autoinhibition domain; Rattus norvegicus [Yamauchi 2005]
- CaMKIgamma1 is activated by the calmodulin-dependent protein kinase kinase, CaMKK, while CaMKIgamma2 is not; Rattus norvegicus [Nishimura 2003]
- N-methyl-D-aspartate-induced neurotoxicity in the rat retina leads to increased levels of phopshorylated CaMKII and susequently of phosphorylated CREB, overview; Rattus norvegicus [Takeda 2007]
- Ras activity can be induced by the nuclear growth factor; eukaryota [Hunter 1995]
- Thr178 is localized in the activation loop; Homo sapiens, Mus musculus [Takemoto-Kimura 2003]
- activating phosphorylation by calmodulin-dependent kinase kinase is required for CaMKI function in long-term potentiation, and learning and memory; Mus musculus, Rattus norvegicus [Schmitt 2005]
- activation mechanism, modeling; Arabidopsis thaliana [Christodoulou 2004]
- after Ca2+/calmodulin-dependent activation CaMKII is further activated by autophosphorylation at Thr287, this activation is retained even after decline of Ca2+ during diastole; Mus musculus, Homo sapiens, Oryctolagus cuniculus [Maier 2007]
- after autophosphorylation the enzyme is active in the absence of Ca2+/calmodulin and even in the presence of EGTA; Gallus gallus [Ikebe 1990]
- autoinhibition and activation of the kinase domain of CaMKII. Autoinhibition involves a conformeric equilibrium of the regulatory domain, modulating substrate and nucleotide access. Binding of calmodulin to the regulatory domain induces conformational changes that release the catalytic cleft, activating the kinase and exposing an otherwise inaccessible phosphorylation site, threonine 286. Autophosphorylation at Thr286 further disrupts the interactions between the catalytic and regulatory domains, enhancing the interaction with calmodulin, but maintains the regulatory domain in a dynamic unstructured conformation following dissociation of calmodulin, sustaining activation; Mus musculus, Caenorhabditis elegans [Hoffman 2011]
- autoregulation by a pseudosubstrate mechanism, overview; Mammalia [Kemp 1994]
- brain-derived neurotrophic factor BDNF and nerve growth factor NGF increase the level of activated delta-CaMKII but not alpha-CaMKII, isozyme CaMKIIdelta can be activated by multiple pathways, including via p75 and TrkA, overview; Mus musculus, Rattus norvegicus [Slonimsky 2006]
- each kinase subunit is activated separately by direct binding of Ca2+/CaM, which can also induce intra-holoenzyme inter-subunit Thr286 autophosphorylation. NO induces S-nitrosylation at Cys280/289 which directly generates autonomous activity of CaMKIIalpha, but simultaneous nitrosylation at both sites is required. The kinase is first phosphorylated at Thr286 on ice, phosphorylation is stopped by addition of EDTA, then the kinase is reacted with NO at room temperature. Thr305/306 phosphorylation is induced by chelating Ca2+ in the presence of ATP (after Thr286 phosphorylation or nitrosylation); Rattus norvegicus [Coultrap 2014]
- electrical stimulation of dorsal root ganglion neurons or the sciatic nerve enhances the CaMKII activity stimulating the P2X3 receptor, overview; Rattus norvegicus [Xu 2004]
- hypoxia results in increased nuclear Ca2+-influx and increased CaM kinase IV activity; Cavia porcellus [Vibert 2008]
- in the cerebral cortex of SAMP8 mice, CaMKIIalpha mRNA expression increases significantly after 2 months of age; Mus musculus [Zhang 2008]
- induction by phorbol 12-myristate 13-acetate PMA/ionomycin; Rattus norvegicus [Ishiguro 2007]
- redox regulation of CaM-kinases, overview, CaM-KII and CaM-KIV activation mechanisms, overview; Mus musculus, Homo sapiens, Rattus norvegicus [Rodriguez-Mora 2005b]
- the enzyme is activated by calmdulin binding at higher Ca2+ concentrations, autoactivation of CCaMK by mutation of Thr271; Medicago truncatula [Miller 2013]
- the enzyme is activated by strictly Ca2+-dependent autophosphorylation; Funaria hygrometrica [D'Souza 2003]
- the enzyme is regulated by de-/phosphorylation; Mus musculus, Homo sapiens, Rattus norvegicus, Sus scrofa, Oryctolagus cuniculus [Zhang 2004]
- the enzyme is supposed to be activated by phosphorylation mediated by insulin; Xenopus sp. [Sturgill 1988]
- transient, tightly regulated Ca2+/calmodulin-dependent activation requiring phosphorylation at Thr200 by CaMK kinase, the Ca2+/calmodulin binding-autoinhibitory domain is required for interaction with protein phosphatase PP2A, binding of Ca2+/CaM and PP2A is exclusive, overview; Mus musculus [Anderson 2004]
- 2-amino-6-mercaptopurine (stimulation); Rattus norvegicus [Boulton 1991]
- 2-O-tetradecanoyl phorbol 13-acetate (the activating effect is blocked by EGTA); Rattus norvegicus [Calderilla-Barbosa 2006]
- 7-oxo-7H-benzimidazo[2,1-a]benz[de]isoquinoline-3-carboxylic acid (STO-609, triggers the increase of Ca2+ and activation of Ca2+/calmodulin-dependent protein kinase Ialpha); Homo sapiens [Monteiro 2008]
- beta-calmodulin-dependent kinase kinase; Rattus norvegicus [Saneyoshi 2008]
- Ca2+/calmodulin-dependent protein kinase kinase; Homo sapiens [Matsumoto 2008a]
- Calmodulin; Rattus norvegicus, Homo sapiens, Mus musculus, Mammalia, Coprinopsis cinerea [Toscano 2005, Pan 2005, Li 2005, Takeda 2007, Tsui 2006, Ang 2007, Deguchi 2008, Yamashita 2018]
- Calmodulin (CPK-1 contains a calmodulin-like regulatory apparatus, structural organization, overview); Arabidopsis thaliana [Christodoulou 2004]
- Calmodulin (absolutely dependent on); Homo sapiens [Ishikawa 2003]
- Calmodulin (activates); Mus musculus [Kool 2016]
- Calmodulin (dependent on); Drosophila melanogaster, Rattus norvegicus, Xenopus laevis, Mus musculus, Homo sapiens, Sus scrofa, Candida albicans, Oryctolagus cuniculus [Yamauchi 2005, Saneyoshi 2003, Rodriguez-Mora 2005b, Song 2004, Robison 2005, Tsui 2005, Yamamoto 2005, Schmitt 2005, Dhillon 2003, Zhen 2004, von Hertzen 2005, Xu 2004, House 2007, Perry 2007, Maier 2007, Mattiazzi 2007, Wagner 2006, Calderilla-Barbosa 2006, Uboha 2007, Ishiguro 2006, Takemoto-Kimura 2007]
- Calmodulin (dependent on, Ca2+/calmodulin activate CaMKII prior to autophosphorylation which renders the enzyme independent of Ca2+/calmodulin); Mus musculus, Homo sapiens, Rattus norvegicus, Sus scrofa, Oryctolagus cuniculus [Zhang 2004]
- Calmodulin (dependent on, Ca2+/calmodulin-dependent, reversible enzyme clustering by self-association of the recombinant CaMKII, which might be hindered by autophosphorylation at Thr286, mechanism, overview); Rattus norvegicus [Hudmon 2005]
- Calmodulin (dependent on, activates); Rattus norvegicus [Nishimura 2003, Fang 2005]
- Calmodulin (dependent on, activates at 3-1000 nM); Funaria hygrometrica [D'Souza 2003]
- Calmodulin (dependent on, activates the nonphosphorylated CaMKIV, residues F320, N321, D322, D323, N318, N324, N330, and N336 are involved in binding, the autoinhibitory domain harbors the binding site for Ca2+ and calmodulin); Homo sapiens [Chow 2005]
- Calmodulin (dependent on, activating activity is abolished by calmodulin oxidation, phosphorylation of substrate by CaMKII and CaMKII autophosphorylation at Thr286, calmodulin binding to the enzyme inhibits autophosphorylation at Thr305/Thr306, which leads to enzyme inhibition, overview); Rattus norvegicus [Robison 2007]
- Calmodulin (dependent on, intracellular calcium receptor); Homo sapiens [Rodriguez-Mora 2005a]
- Calmodulin (dependent on, the Ca2+/calmodulin-binding domain overlaps with the autoinhibition domain); Homo sapiens, Mus musculus [Takemoto-Kimura 2003]
- Calmodulin (dependent on, transient, tightly regulated Ca2+/calmodulin-dependent activation requiring phosphorylation at Thr200 by CaMK kinase, the Ca2+/calmodulin binding-autoinhibitory domain is required for interaction with protein phosphatase PP2A, binding of Ca2+/CaM and PP2A is exclusive, overview); Mus musculus [Anderson 2004]
- Calmodulin (determination of the calmodulin binding regulatory domain); Physarum polycephalum [Nakamura 2005]
- Calmodulin (kinase activity is dependent on); Rattus norvegicus [Yamagata 2004]
- Calmodulin (required); Mus musculus, Rattus norvegicus [Witczak 2007, Slonimsky 2006]
- Calmodulin (the binding site comprises residues 913-932 with a basic amphiphilic alpha-helix structure, maximal binding at 105 nM, three different isoforms of calmodulin, CaM1, CaM3, and CaM13, differentially regulate CaMK1, overview, the unphosphorylated CaMK1 is dependent on Ca2+ and calmodulin, while the autophosphorylated enzyme is not); Nicotiana tabacum [Ma 2004]
- Calmodulin (the enzyme is activated by calcium-bound calmodulin); Laodelphax striatellus, Sogatella furcifera, Nilaparvata lugens [Wang 2019]
- Calmodulin (the unphosphorylated CaMK1 is dependent on Ca2+ and calmodulin, while the autophosphorylated enzyme is not); Drosophila melanogaster [Mehren 2004]
- Calmodulin dependent on; Electrophorus electricus [Valverde 2005]
- CaM kinase II is activated by phosphorylation through PKA, EC 2.7.11.11; Electrophorus electricus [Valverde 2005]
- ionomycin; Homo sapiens, Mus musculus, Rattus norvegicus [Pan 2005, Anderson 2004, Hudmon 2005]
- ionomycin (activates both the wild-type and mutant I205K CaMKII); Homo sapiens [Tsui 2005]
- ionomycin (activates nonphosphorylated CaMKIV by increasing intracellular Ca2+ concentration); Homo sapiens [Chow 2005]
- ionomycin (activates the Ca2+/calmodulin-activated CaM-K1delta further 1.5fold); Homo sapiens [Ishikawa 2003]
- isobutylmethylxanthine (slight stimulation); Rattus norvegicus [Boulton 1991]
- N-Methyl-D-aspartate (activates the phosphorylation of synGAP at Ser765 and Ser1123 by CaMKII in cortical neurons); Rattus norvegicus [Oh 2004]
- neurotrophins (have a regulatory role); Mus musculus, Rattus norvegicus [Slonimsky 2006]
- phorbol 12,13-dibutyrate (induces an about 2fold maximum increase in caldesmon phosphorylation); Gallus gallus [Krymsky 1999]
- phosphatidic acid (activating at low concentrations, inhibitory at high concentrations); Rattus norvegicus [Baudier 1987]
- phosphatidylethanolamine (activation); Rattus norvegicus [Baudier 1987]
- phosphatidylserine (activation, addition leads to 100% phosphorylation of tau2-protein); Rattus norvegicus [Baudier 1987]
- protamine (stimulation); Rattus norvegicus [Boulton 1991]
- Ras(V12) (activates the enzyme, which, in turn, phosphorylates Raf-1 at Ser338 and participates in extracellular signal-regulated kinase activation upon different stimuli); Rattus norvegicus [Salzano 2012]
- receptor activator of nuclear factor kappa B ligand; Mus musculus [Ang 2007]
- tubulin (activation); Bos taurus [Ishiguro 1992]

References:
[Schulman 1985] Schulman, H.; Kuret, J.; Bennett Jefferson, A.; Nose, P.S.; Spitzer, K.H. Ca2+/calmodulin-dependent microtubule-associated protein 2 kinase: broad substrate specificity and multifunctional potential in diverse tissues (1985), Biochemistry, 24, 5320-5327.
[Schanen 1992] Schanen, N.C.; Landreth, G. Isolation and characterization of microtubule-associated protein 2 (MAP2) kinase from rat brain (1992), Mol. Brain Res., 14, 43-50.
[Baudier 1987] Baudier, J.; Cole, R.D. Phosphorylation of tau proteins to a state like that in Alzheimers brain is catalyzed by a calcium/calmodulin-dependent kinase and modulated by phospholipids (1987), J. Biol. Chem., 262, 17577-17583.
[Boulton 1991] Boulton, T.G.; Gregory, J.S.; Cobb, M.H. Purification and properties of extracellular signal-regulated kinase 1, an insulin-stimulated microtubule-associated protein 2 kinase (1991), Biochemistry, 30, 278-286.
[Sturgill 1988] Sturgill, T.W.; Ray, L.B.; Erikson, E.; Maller, J.L. Insulin-stimulated MAP-2 kinase phosphorylates and activates ribosomal protein S6 kinase II (1988), Nature, 334, 715-718.
[Ishiguro 1992] Ishiguro, K.; Takamatsu, M.; Tomizawa, K.; Omori, A.; Takahashi, M.; Arioka, M.; Uchida, T.; Imahori, K. Tau protein kinase I converts normal tau protein into A68-like component of paired helical filaments (1992), J. Biol. Chem., 267, 10897-10901.
[Hunter 1995] Hunter, T. Protein kinases and phosphatases: the yin and yang of protein phosphorylation and signaling (1995), Cell, 80, 225-236.
[Kemp 1994] Kemp, B.E.; Parker, M.W.; Hu, S.; Tiganis, T.; House, C. Substrate and pseudosubstrate interactions with protein kinases: determinants of specificity (1994), Trends Biochem. Sci., 19, 440-444.
[Sikela 1987] Sikela, J.M.; Hahn, W.E. Screening an expression library with a ligand probe: isolation and sequence of a cDNA corresponding to a brain calmodulin-binding protein (1987), Proc. Natl. Acad. Sci. USA, 84, 3038-3042.
[Sunyer 1990] Sunyer, T.; Sahyoun, N. Sequence analysis and DNA-protein interactions within the 5' flanking region of the Ca2+/calmodulin-dependent protein kinase II alpha-subunit gene (1990), Proc. Natl. Acad. Sci. USA, 87, 278-282.
[Watillon 1993] Watillon, B.; Kettmann, R.; Boxus, P.; Burny, A. A calcium/calmodulin-binding serine/threonine protein kinase homologous to the mammalian type II calcium/calmodulin-dependent protein kinase is expressed in plant cells (1993), Plant Physiol., 101, 1381-1384.
[Watillon 1995] Watillon, B.; Kettmann, R.; Boxus, P.; Burny, A. Structure of a calmodulin-binding protein kinase gene from apple (1995), Plant Physiol., 108, 847-848.
[Haribabu 1995] Haribabu, B.; Hook, S.S.; Selbert, M.A.; Goldstein, E.G.; Tomhave, E.D.; Edelman, A.M.; Snyderman, R.; Means, A.R. Human calcium-calmodulin dependent protein kinase I: cDNA cloning, domain structure and activation by phosphorylation at threonine-177 by calcium-calmodulin dependent protein kinase I kinase (1995), EMBO J., 14, 3679-3686.
[Scott-Woo 1988] Scott-Woo, G.C.; Walsh, M.P. Autophosphorylation of smooth-muscle caldesmon (1988), Biochem. J., 252, 463-472.
[Ngai 1984] Ngai, P.K.; Walsh, M.P. Inhibition of smooth muscle actin-activated myosin Mg2+-ATPase activity by caldesmon (1984), J. Biol. Chem., 259, 13656-13659.
[Ngai 1985] Ngai, P.K.; Walsh, M.P. Properties of caldesmon isolated from chicken gizzard (1985), Biochem. J., 230, 695-707.
[Ikebe 1990] Ikebe, M.; Reardon, S.; Scott-Woo, G.C.; Zhou, Z.; Koda, Y. Purification and characterization of calmodulin-dependent multifunctional protein kinase from smooth muscle: isolation of caldesmon kinase (1990), Biochemistry, 29, 11242-11248.
[Krymsky 1999] Krymsky, M.A.; Chibalina, M.V.; Shirinsky, V.P.; Marston, S.B.; Vorotnikov, A.V. Evidence against the regulation of caldesmon inhibitory activity by p42/p44erk mitogen-activated protein kinase in vitro and demonstration of another caldesmon kinase in intact gizzard smooth muscle (1999), FEBS Lett., 452, 254-258.
[Nakamura 2005] Nakamura, A.; Hanyuda, Y.; Okagaki, T.; Takagi, T.; Kohama, K. A calmodulin-dependent protein kinase from lower eukaryote Physarum polycephalum (2005), Biochem. Biophys. Res. Commun., 328, 838-844.
[Yamauchi 2005] Yamauchi, T. Neuronal Ca2+/calmodulin-dependent protein kinase II - discovery, progress in a quarter of a century, and perspective: implication for learning and memory (2005), Biol. Pharm. Bull., 28, 1342-1354.
[Toscano 2005] Toscano, C.D.; O'Callaghan, J.P.; Guilarte, T.R. Calcium/calmodulin-dependent protein kinase II activity and expression are altered in the hippocampus of Pb2+-exposed rats (2005), Brain Res., 1044, 51-58.
[Rodriguez-Mora 2005a] Rodriguez-Mora, O.G.; LaHair, M.M.; McCubrey, J.A.; Franklin, R.A. Calcium/calmodulin-dependent kinase I and calcium/calmodulin-dependent kinase kinase participate in the control of cell cycle progression in MCF-7 human breast cancer cells (2005), Cancer Res., 65, 5408-5416.
[Zhang 2004] Zhang, T.; Brown, J.H. Role of Ca2+/calmodulin-dependent protein kinase II in cardiac hypertrophy and heart failure (2004), Cardiovasc. Res., 63, 476-486.
[Saneyoshi 2003] Saneyoshi, T.; Kume, S.; Mikoshiba, K. Calcium/calmodulin-dependent protein kinase I in Xenopus laevis (2003), Comp. Biochem. Physiol. B, 134B, 499-507.
[Pan 2005] Pan, F.; Means, A.R.; Liu, J.O. Calmodulin-dependent protein kinase IV regulates nuclear export of Cabin1 during T-cell activation (2005), EMBO J., 24, 2104-2113.
[Rodriguez-Mora 2005b] Rodriguez-Mora, O.; LaHair, M.M.; Howe, C.J.; McCubrey, J.A.; Franklin, R.A. Calcium/calmodulin-dependent protein kinases as potential targets in cancer therapy (2005), Expert Opin. Ther. Targets, 9, 791-808.
[Ishikawa 2003] Ishikawa, Y.; Tokumitsu, H.; Inuzuka, H.; Murata-Hori, M.; Hosoya, H.; Kobayashi, R. Identification and characterization of novel components of a Ca2+/calmodulin-dependent protein kinase cascade in HeLa cells (2003), FEBS Lett., 550, 57-63.
[Song 2004] Song, T.; Hatano, N.; Horii, M.; Tokumitsu, H.; Yamaguchi, F.; Tokuda, M.; Watanabe, Y. Calcium/calmodulin-dependent protein kinase I inhibits neuronal nitric-oxide synthase activity through serine 741 phosphorylation (2004), FEBS Lett., 570, 133-137.
[Takemoto-Kimura 2003] Takemoto-Kimura, S.; Terai, H.; Takamoto, M.; Ohmae, S.; Kikumura, S.; Segi, E.; Arakawa, Y.; Furuyashiki, T.; Narumiya, S.; Bito, H. Molecular cloning and characterization of CLICK-III/CaMKIg, a novel membrane-anchored neuronal Ca2+/calmodulin-dependent protein kinase (CaMK) (2003), J. Biol. Chem., 278, 18597-18605.
[Oh 2004] Oh, J.S.; Manzerra, P.; Kennedy, M.B. Regulation of the neuron-specific Ras GTPase-activating protein, synGAP, by Ca2+/calmodulin-dependent protein kinase II (2004), J. Biol. Chem., 279, 17980-17988.
[Christodoulou 2004] Christodoulou, J.; Malmendal, A.; Harper, J.F.; Chazin, W.J. Evidence for differing roles for each lobe of the calmodulin-like domain in a calcium-dependent protein kinase (2004), J. Biol. Chem., 279, 29092-29100.
[Anderson 2004] Anderson, K.A.; Noeldner, P.K.; Reece, K.; Wadzinski, B.E.; Means, A.R. Regulation and function of the calcium/calmodulin-dependent protein kinase IV/protein serine/threonine phosphatase 2A signaling complex (2004), J. Biol. Chem., 279, 31708-31716.
[Chow 2005] Chow, F.A.; Anderson, K.A.; Noeldner, P.K.; Means, A.R. The autonomous activity of calcium/calmodulin-dependent protein kinase IV is required for its role in transcription (2005), J. Biol. Chem., 280, 20530-20538.
[Valverde 2005] Valverde, R.H.; Tortelote, G.G.; Lemos, T.; Mintz, E.; Vieyra, A. Ca2+/calmodulin-dependent protein kinase II is an essential mediator in the coordinated regulation of electrocyte Ca2+-ATPase by calmodulin and protein kinase A (2005), J. Biol. Chem., 280, 30611-30618.
[Robison 2005] Robison, A.J.; Bass, M.A.; Jiao, Y.; MacMillan, L.B.; Carmody, L.C.; Bartlett, R.K.; Colbran, R.J. Multivalent interactions of calcium/calmodulin-dependent protein kinase II with the postsynaptic density proteins NR2B, densin-180, and alpha-actinin-2 (2005), J. Biol. Chem., 280, 35329-35336.
[Tsui 2005] Tsui, J.; Inagaki, M.; Schulman, H. Calcium/calmodulin-dependent protein kinase II (CaMKII) localization acts in concert with substrate targeting to create spatial restriction for phosphorylation (2005), J. Biol. Chem., 280, 9210-9216.
[D'Souza 2003] D'Souza, J.S.; Johri, M.M. Purification and characterization of a Ca2+-dependent/calmodulin-stimulated protein kinase from moss chloronema cells (2003), J. Biosci., 28, 223-233.
[Nishimura 2003] Nishimura, H.; Sakagami, H.; Uezu, A.; Fukunaga, K.; Watanabe, M.; Kondo, H. Cloning, characterization and expression of two alternatively splicing isoforms of Ca2+/calmodulin-dependent protein kinase Ig in the rat brain (2003), J. Neurochem., 85, 1216-1227.
[Yamagata 2004] Yamagata, Y.; Obata, K. Ca2+/calmodulin-dependent protein kinase II is reversibly autophosphorylated, inactivated and made sedimentable by acute neuronal excitation in rats in vivo (2004), J. Neurochem., 91, 745-754.
[Yamamoto 2005] Yamamoto, H.; Hiragami, Y.; Murayama, M.; Ishizuka, K.; Kawahara, M.; Takashima, A. Phosphorylation of tau at serine 416 by Ca2+/calmodulin-dependent protein kinase II in neuronal soma in brain (2005), J. Neurochem., 94, 1438-1447.
[Mehren 2004] Mehren, J.E.; Griffith, L.C. Calcium-independent calcium/calmodulin-dependent protein kinase II in the adult Drosophila CNS enhances the training of pheromonal cues (2004), J. Neurosci., 24, 10584-10593.
[Schmitt 2005] Schmitt, J.M.; Guire, E.S.; Saneyoshi, T.; Soderling, T.R. Calmodulin-dependent kinase kinase/calmodulin kinase I activity gates extracellular-regulated kinase-dependent long-term potentiation (2005), J. Neurosci., 25, 1281-1290.
[Hudmon 2005] Hudmon, A.; Lebel, E.; Roy, H.; Sik, A.; Schulman, H.; Waxham, M.N.; De Koninck, P. A mechanism for Ca2+/calmodulin-dependent protein kinase II clustering at synaptic and nonsynaptic sites based on self-association (2005), J. Neurosci., 25, 6971-6983.
[Li 2005] Li, H.; Aluko, R.E. Kinetics of the inhibition of calcium/calmodulin-dependent protein kinase II by pea protein-derived peptides (2005), J. Nutr. Biochem., 16, 656-662.
[Dhillon 2003] Dhillon, N.K.; Sharma, S.; Khuller, G.K. Biochemical characterization of Ca2+/calmodulin dependent protein kinase from Candida albicans (2003), Mol. Cell. Biochem., 252, 183-191.
[Zhen 2004] Zhen, X.; Goswami, S.; Abdali, S.A.; Gil, M.; Bakshi, K.; Friedman, E. Regulation of cyclin-dependent kinase 5 and calcium/calmodulin-dependent protein kinase II by phosphatidylinositol-linked dopamine receptor in rat brain (2004), Mol. Pharmacol., 66, 1500-1507.
[von Hertzen 2005] von Hertzen, L.S.; Giese, K.P. alpha-Isoform of Ca2+/calmodulin-dependent kinase II autophosphorylation is required for memory consolidation-specific transcription (2005), NeuroReport, 16, 1411-1414.
[Fang 2005] Fang, L.; Wu, J.; Zhang, X.; Lin, Q.; Willis, W.D. Calcium/calmodulin dependent protein kinase II regulates the phosphorylation of cyclic AMP-responsive element-binding protein of spinal cord in rats following noxious stimulation (2005), Neurosci. Lett., 374, 1-4.
[Ma 2004] Ma, L.; Liang, S.; Jones, R.L.; Lu, Y.T. Characterization of a novel calcium/calmodulin-dependent protein kinase from tobacco (2004), Plant Physiol., 135, 1280-1293.
[Xu 2004] Xu, G.Y.; Huang, L.Y. Ca2+/calmodulin-dependent protein kinase II potentiates ATP responses by promoting trafficking of P2X receptors (2004), Proc. Natl. Acad. Sci. USA, 101, 11868-11873.
[House 2007] House, S.J.; Ginnan, R.G.; Armstrong, S.E.; Singer, H.A. Calcium/calmodulin-dependent protein kinase II-delta isoform regulation of vascular smooth muscle cell proliferation (2007), Am. J. Physiol. Cell Physiol., 292, C2276-C2287.
[Perry 2007] Perry, C.; Le, H.; Grichtchenko, I.I. ANG II and calmodulin/CaMKII regulate surface expression and functional activity of NBCe1 via separate means (2007), Am. J. Physiol. Renal Physiol., 293, F68-F77.
[Robison 2007] Robison, A.J.; Winder, D.G.; Colbran, R.J.; Bartlett, R.K. Oxidation of calmodulin alters activation and regulation of CaMKII (2007), Biochem. Biophys. Res. Commun., 356, 97-101.
[Li 2006] Li, B.; Dedman, J.R.; Kaetzel, M.A. Nuclear Ca2+/calmodulin-dependent protein kinase II in the murine heart (2006), Biochim. Biophys. Acta, 1763, 1275-1281.
[Takeda 2007] Takeda, H.; Kitaoka, Y.; Hayashi, Y.; Kumai, T.; Munemasa, Y.; Fujino, H.; Kobayashi, S.; Ueno, S. Calcium/calmodulin-dependent protein kinase II regulates the phosphorylation of CREB in NMDA-induced retinal neurotoxicity (2007), Brain Res., 1184, 306-3015.
[Maier 2007] Maier, L.S.; Bers, D.M. Role of Ca2+/calmodulin-dependent protein kinase (CaMK) in excitation-contraction coupling in the heart (2007), Cardiovasc. Res., 73, 631-640.
[Mattiazzi 2007] Mattiazzi, A.; Vittone, L.; Mundina-Weilenmann, C. Ca2+/calmodulin-dependent protein kinase: a key component in the contractile recovery from acidosis (2007), Cardiovasc. Res., 73, 648-656.
[Witczak 2007] Witczak, C.A.; Fujii, N.; Hirshman, M.F.; Goodyear, L.J. Ca2+/calmodulin-dependent protein kinase kinase-alpha regulates skeletal muscle glucose uptake independent of AMP-activated protein kinase and Akt activation (2007), Diabetes, 56, 1403-1409.
[Tsui 2006] Tsui, J.; Malenka, R.C. Substrate localization creates specificity in calcium/calmodulin-dependent protein kinase II signaling at synapses (2006), J. Biol. Chem., 281, 13794-13804.
[Ang 2007] Ang, E.S.; Zhang, P.; Steer, J.H.; Tan, J.W.; Yip, K.; Zheng, M.H.; Joyce, D.A.; Xu, J. Calcium/calmodulin-dependent kinase activity is required for efficient induction of osteoclast differentiation and bone resorption by receptor activator of nuclear factor kappa B ligand (RANKL) (2007), J. Cell. Physiol., 212, 787-795.
[Wagner 2006] Wagner, S.; Dybkova, N.; Rasenack, E.C.; Jacobshagen, C.; Fabritz, L.; Kirchhof, P.; Maier, S.K.; Zhang, T.; Hasenfuss, G.; Brown, J.H.; Bers, D.M.; Maier, L.S. Ca2+/calmodulin-dependent protein kinase II regulates cardiac Na+ channels (2006), J. Clin. Invest., 116, 3127-3138.
[Calderilla-Barbosa 2006] Calderilla-Barbosa, L.; Ortega, A.; Cisneros, B. Phosphorylation of dystrophin Dp71d by Ca2+/calmodulin-dependent protein kinase II modulates the Dp71d nuclear localization in PC12 cells (2006), J. Neurochem., 98, 713-722.
[Uboha 2007] Uboha, N.V.; Flajolet, M.; Nairn, A.C.; Picciotto, M.R. A calcium- and calmodulin-dependent kinase Ialpha/microtubule affinity regulating kinase 2 signaling cascade mediates calcium-dependent neurite outgrowth (2007), J. Neurosci., 27, 4413-4423.
[Ishiguro 2006] Ishiguro, K.; Green, T.; Rapley, J.; Wachtel, H.; Giallourakis, C.; Landry, A.; Cao, Z.; Lu, N.; Takafumi, A.; Goto, H.; Daly, M.J.; Xavier, R.J. Ca2+/calmodulin-dependent protein kinase II is a modulator of CARMA1-mediated NF-kappaB activation (2006), Mol. Cell. Biol., 26, 5497-5508.
[Ishiguro 2007] Ishiguro, K.; Ando, T.; Goto, H.; Xavier, R. Bcl10 is phosphorylated on Ser138 by Ca2+/calmodulin-dependent protein kinase II (2007), Mol. Immunol., 44, 2095-2100.
[Takemoto-Kimura 2007] Takemoto-Kimura, S.; Ageta-Ishihara, N.; Nonaka, M.; Adachi-Morishima, A.; Mano, T.; Okamura, M.; Fujii, H.; Fuse, T.; Hoshino, M.; Suzuki, S.; Kojima, M.; Mishina, M.; Okuno, H.; Bito, H. Regulation of dendritogenesis via a lipid-raft-associated Ca2+/calmodulin-dependent protein kinase CLICK-III/CaMKIgamma (2007), Neuron, 54, 755-770.
[Kamata 2007a] Kamata, A.; Sakagami, H.; Tokumitsu, H.; Sanda, M.; Owada, Y.; Fukunaga, K.; Kondo, H. Distinct developmental expression of two isoforms of Ca2+/calmodulin-dependent protein kinase kinases and their involvement in hippocampal dendritic formation (2007), Neurosci. Lett., 423, 143-148.
[Slonimsky 2006] Slonimsky, J.D.; Mattaliano, M.D.; Moon, J.I.; Griffith, L.C.; Birren, S.J. Role for calcium/calmodulin-dependent protein kinase II in the p75-mediated regulation of sympathetic cholinergic transmission (2006), Proc. Natl. Acad. Sci. USA, 103, 2915-2919.
[Matsumoto 2008a] Matsumoto, K.; Murao, K.; Imachi, H.; Nishiuchi, T.; Cao, W.; Yu, X.; Li, J.; Ahmed, R.A.; Iwama, H.; Kobayashi, R.; Tokumitsu, H.; Ishida, T. The role of calcium/calmodulin-dependent protein kinase cascade on MIP-1alpha gene expression of ATL cells (2008), Exp. Hematol., 36, 390-400.
[Houston 2008] Houston, C.M.; Hosie, A.M.; Smart, T.G. Distinct regulation of beta2 and beta3 subunit-containing cerebellar synaptic GABAA receptors by calcium/calmodulin-dependent protein kinase II (2008), J. Neurosci., 28, 7574-7584.
[Saneyoshi 2008] Saneyoshi, T.; Wayman, G.; Fortin, D.; Davare, M.; Hoshi, N.; Nozaki, N.; Natsume, T.; Soderling, T.R. Activity-dependent synaptogenesis: regulation by a CaM-kinase kinase/CaM-kinase I/betaPIX signaling complex (2008), Neuron, 57, 94-107.
[Vibert 2008] Vibert, Y.M.; Ashraf, Q.M.; Mishra, O.P.; Delivoria-Papadopoulos, M. Mechanism of Ca2+-influx and Ca2+/calmodulin-dependent protein kinase IV activity during in utero hypoxia in cerebral cortical neuronal nuclei of the guinea pig fetus at term (2008), Neurosci. Lett., 440, 227-231.
[Zhang 2008] Zhang, G.R.; Cheng, X.R.; Zhou, W.X.; Zhang, Y.X. Age-related expression of calcium/calmodulin-dependent protein kinase II A in the hippocampus and cerebral cortex of SAMP8 mice is modulated by anti-Alzheimers disease drugs (2008), Neuroscience, 159, 308-315.
[Jiang 2008] Jiang, X.; Lautermilch, N.J.; Watari, H.; Westenbroek, R.E.; Scheuer, T.; Catterall, W.A. Modulation of CaV2.1 channels by Ca2+/calmodulin-dependent protein kinase II bound to the C-terminal domain (2008), Proc. Natl. Acad. Sci. USA, 105, 341-346.
[Deguchi 2008] Deguchi, A.; Hata, M.; Uhara, T.; Yamauchi, T. Domain structure responsible for the different properties between alpha and beta Ca2+/calmodulin-dependent protein kinase II analyzed by their chimera enzymes (2008), Brain Res., 1238, 1-11.
[Monteiro 2008] Monteiro, P.; Gilot, D.; Langouet, S.; Fardel, O. Activation of the aryl hydrocarbon receptor by the calcium/calmodulin-dependent protein kinase kinase inhibitor 7-oxo-7H-benzimidazo[2,1-a]benz[de]isoquinoline-3-carboxylic acid (STO-609) (2008), Drug Metab. Dispos., 36, 2556-2563.
[Perrino 2011] Perrino, B.A. Regulation of gastrointestinal motility by Ca2+/calmodulin-stimulated protein kinase II (2011), Arch. Biochem. Biophys., 510, 174-181.
[Salzano 2012] Salzano, M.; Rusciano, M.R.; Russo, E.; Bifulco, M.; Postiglione, L.; Vitale, M. Calcium/calmodulin-dependent protein kinase II (CaMKII) phosphorylates Raf-1 at serine 338 and mediates Ras-stimulated Raf-1 activation (2012), Cell Cycle, 11, 2100-2106.
[Hoffman 2011] Hoffman, L.; Stein, R.A.; Colbran, R.J.; Mchaourab, H.S. Conformational changes underlying calcium/calmodulin-dependent protein kinase II activation (2011), EMBO J., 30, 1251-1262.
[Naz 2016a] Naz, H.; Shahbaaz, M.; Bisetty, K.; Islam, A.; Ahmad, F.; Hassan, M.I. Effect of pH on the structure, function, and stability of human calcium/calmodulin-dependent protein kinase IV: combined spectroscopic and MD simulation studies (2016), Biochem. Cell Biol., 94, 221-228.
[Medvedev 2014] Medvedev, S.; Stein, P.; Schultz, R.M. Specificity of calcium/calmodulin-dependent protein kinases in mouse egg activation (2014), Cell Cycle, 13, 1482-1488.
[Fischer 2013] Fischer, T.H.; Herting, J.; Tirilomis, T.; Renner, A.; Neef, S.; Toischer, K.; Ellenberger, D.; Foerster, A.; Schmitto, J.D.; Gummert, J.; Schoendube, F.A.; Hasenfuss, G.; Maier, L.S.; Sossalla, S. Ca2+/calmodulin-dependent protein kinase II and protein kinase A differentially regulate sarcoplasmic reticulum Ca2+ leak in human cardiac pathology (2013), Circulation, 128, 970-981.
[Magupalli 2013] Magupalli, V.; Mochida, S.; Yan, J.; Jiang, X.; Westenbroek, R.; Nairn, A.; Scheuer, T.; Catterall, W. Ca2+-independent activation of Ca2+/Calmodulin-dependent protein kinase II bound to the C-terminal domain of CaV2.1 calcium channels (2013), J. Biol. Chem., 288, 4637-4648.
[Coultrap 2014] Coultrap, S.J.; Bayer, K.U. Nitric oxide induces Ca2+-independent activity of the Ca2+/calmodulin-dependent protein kinase II (CaMKII) (2014), J. Biol. Chem., 289, 19458-19465.
[Bele 2016] Bele, T.; Fabbretti, E. The scaffold protein calcium/calmodulin-dependent serine protein kinase controls ATP release in sensory ganglia upon P2X3 receptor activation and is part of an ATP keeper complex (2016), J. Neurochem., 138, 587-597.
[Miller 2013] Miller, J.B.; Pratap, A.; Miyahara, A.; Zhou, L.; Bornemann, S.; Morris, R.J.; Oldroyd, G.E. Calcium/calmodulin-dependent protein kinase is negatively and positively regulated by calcium, providing a mechanism for decoding calcium responses during symbiosis signaling (2013), Plant Cell, 25, 5053-5066.
[Kool 2016] Kool, M.; Van De Bree, J.; Bodde, H.; Elgersma, Y.; Van Woerden, G. The molecular, temporal and region-specific requirements of the beta isoform of calcium/calmodulin-dependent protein kinase type 2 (CAMK2B) in mouse locomotion (2016), Sci. Rep., 6, 26989.
[Yamashita 2018] Yamashita, M.; Sueyoshi, N.; Yamada, H.; Katayama, S.; Senga, Y.; Takenaka, Y.; Ishida, A.; Kameshita, I.; Shigeri, Y. Characterization of CoPK02, a Ca2+/calmodulin-dependent protein kinase in mushroom Coprinopsis cinerea (2018), Biosci. Biotechnol. Biochem., 82, 1335-1343 .
[Wang 2019] Wang, W.X.; Lai, F.X.; Wan, P.J.; Fu, Q.; Zhu, T.H. Molecular characterization of Ca2+/calmodulin-dependent protein kinase II isoforms in three rice planthoppers - Nilaparvata lugens, Laodelphax striatellus, and Sogatella furcifera (2019), Int. J. Mol. Sci., 20, 3014 .